Organism: Pyrococcus furiosus (strain ATCC 43587 / DSM 3638 / JCM 8422 / Vc1)

Sub-pathway: L-valine from pyruvate
Step 2 of 4: Ketol-acid reductoisomerase (NADP(+)), gene ilvC (PF0936), UniProt Q8U2A3, EC 1.1.1.86
  (2R)-2,3-dihydroxy-3-methylbutanoate + NADP(+) = (2S)-2-acetolactate + NADPH + H(+) [RHEA:22068]
  (2R,3R)-2,3-dihydroxy-3-methylpentanoate + NADP(+) = (S)-2-ethyl-2-hydroxy-3-oxobutanoate + NADPH + H(+) [RHEA:13493]
  Cofactors: Mg(2+)
  Evidence for the pathway: by sequence model
Step 3 of 4: Dihydroxy-acid dehydratase, gene ilvD (PF0942), UniProt Q8U297, EC 4.2.1.9
  (2R)-2,3-dihydroxy-3-methylbutanoate => 3-methyl-2-oxobutanoate + H2O [RHEA:24809]
  (2R,3R)-2,3-dihydroxy-3-methylpentanoate => (S)-3-methyl-2-oxopentanoate + H2O [RHEA:27694]
  Cofactors: [2Fe-2S] cluster, Mg(2+)
  Evidence for the pathway: by sequence model

Pathway: L-valine biosynthesis (amino-acid biosynthesis) in Pyrococcus furiosus (strain ATCC 43587 / DSM 3638 / JCM 8422 / Vc1).
